Paradoxical Role of High Mobility Group Box 1 in Glioma: A Suppressor or a Promoter?.
Paradoxical Role of High Mobility Group Box 1 in Glioma: A Suppressor or a Promoter?. Richard A. Seidu, et al. Oncol Rev. 2017 Mar 3;11(1):325. PMC5364998, Figure 2

HMGB1 binding with high affinity to several receptors, including the receptor for advanced glycation end products (RAGE), Toll-like receptors TLR-2, TLR-4 and TLR-9 which activation of the Janus kinase (JAK)/signal transducer and activator of transcription (STAT) signaling pathway leading to tumorigenesis. HMGB1-RAGE interactions activate mitogen-activated protein kinase and protein kinase B signaling pathways leading to tumor development. RAGE binding induces Rac1 activation and concomitantly promotes tumorigenesis. HMGB1 up-regulates the expression of MMP-9 leading to tumorigenesis.

Candidate Homo sapiens genes, from OCR of the figure and alias matching: RAC1, HMGB1, TLR2, TLR9
